hp26695 (BioModels MODEL2404260001): Exchange and demand reactions
Organism: an unnamed organism
129 reactions.

Boundary reactions, extracellular space, both ways: L-Phenylalanine; Protoheme; Phosphate; Fe2+; Iron (Fe3+); Formate; Fumarate; D-Galactose; D-Glucose; L-Glutamine; L-Glutamate; Glycine; Guanosine; Guanine; Hydrogen; Carbonic acid; H2O; H+; L-Histidine; Hypoxanthine; L-Isoleucine; L-Lactate; L-Leucine; L-Lysine; L-Malate; L-Methionine; Sodium; Ammonium; Nickel; NMN; Nitrite; Nitrate; Nitric oxide; O2; Ornithine; Orotate; L-Proline; Pyruvate; L-Serine; D-Serine; Sulfate; Succinate; Thiamin; L-Threonine; Thymidine; L-Tryptophan; L-Tyrosine; Uracil; Urea; Uridine; L-Valine; Xanthine; Ethanol; Acetate; Acetoacetate; Acetaldehyde; Acetamide; Adenine; Adenosine; 2-Oxoglutarate; D-Alanine; L-Alanine; L-Arginine; L-Asparagine; L-Aspartate; Citrate; CO2; L-Cysteine; Cytidine; Deoxyadenosine; Deoxycytidine; Deoxyuridine; 3 CMP; 3 UMP; 2',3'-Cyclic UMP; 2',3'-Cyclic CMP; 2',3'-Cyclic AMP; 3 AMP; 2',3'-Cyclic GMP; Guanosine 3 phosphate; Phosphonate; L-Arabinose; L-Fucose; D-Xylose; D-Glucose 6-phosphate; D-Ribose; D-Fructose 6-phosphate; 2 Hydroxybutyrate; Gly glu L; Ala L asp L; Ala-Gln; L-Lyxose; Glycogen; D Arabinose; 5-Dehydro-D-gluconate; Dihydroxyacetone; D-Glucuronate; D-Psicose; Dextrin; Copper; Molybdate; Zinc; Magnesium; Chloride; Potassium; Calcium; Methanol; Deoxyribose; D-Lactate; Co2+; Gly-Gln; Ala L glu L; Gly asn L; D-Methionine; D-Allose; Manganese; Cu+; L-alanylglycine; D-Galacturonate; L-alanine-D-glutamate-meso-2,6-diaminoheptanedioate; Biotin; Quinate; 1-deoxy-D-xylulose; Glycolate; Glycerol; D-Glucosamine 6-phosphate; Ethanolamine.

Boundary reactions, cytosol, leaves the system: S-Adenosyl-4-methylthio-2-oxobutanoate; S-Adenosyl-L-homocysteine.